cytokinin-O-glucosides biosynthesis

Source: MetaCyc pathway diagram

Identifier: PWY-2902

Processes:
1. UDP-α-D-glucose + trans-zeatin => H+ + UDP + trans-zeatin-O-glucoside
   catalysed by: zeatin-O-glucosyltransferase; UDP glucose:cytokinin glycosyltransferase; UGT73C5; UGT85A1
2. dihydrozeatin-9-N-glucoside + UDP-α-D-glucose => H+ + dihydrozeatin-9-N-glucoside-O-glucoside + UDP
   catalysed by: UGT85A1; UDP glucose:cytokinin glycosyltransferase; UGT73C5
3. UDP-α-D-glucose + dihydrozeatin => UDP + dihydrozeatin-O-glucoside + H+
   catalysed by: UDP glucose:cytokinin glycosyltransferase; UGT73C5; UGT85A1; zeatin-O-glucosyltransferase
4. cis-zeatin + UDP-α-D-glucose => H+ + UDP + cis-zeatin-O-glucoside
   catalysed by: UDP glucose:cytokinin glycosyltransferase; cisZOG2; UGT73C5; UGT85A1; cis-zeatin-O-glucosyltransferase (inhibited by trans-zeatin, cis-zeatin, kinetin, N6-dimethylallyladenine, thidiazuron, benzyladenine)
